# trimethylamine N-oxide reductase TorCA

Organism: Escherichia coli K-12

## Subunits
Cytochrome c-type protein torC (torC, UniProt P33226). Involved in iron ion binding. Part of the anaerobic respiratory chain of trimethylamine-N-oxide reductase torA. Acts by transferring electrons from the membranous menaquinones to torA. This transfer probably involves an electron transfer pathway from menaquinones to the N-terminal domain of torC, then from the N-terminus to the C-terminus, and finally to torA. TorC apocytochrome negatively autoregulates the torCAD operon probably by inhibiting the torS kinase activity.
Trimethylamine-N-oxide reductase 1 (torA, UniProt P33225), EC 1.7.2.3. Involved in oxidoreductase activity. Reduces trimethylamine-N-oxide (TMAO) into trimethylamine; an anaerobic reaction coupled to energy-yielding reactions.

## Reactions catalysed
Trimethylamine N-oxide + NADH + 2 Hydrogen Ion => Trimethylamine + NAD + Water

## Transport
Trimethylamine N-oxide [Periplasmic Space] + 3 Hydrogen Ion [Periplasmic Space] + Menaquinol 8 [Inner Membrane] + 2 Electron [Inner Membrane] => Trimethylamine [Periplasmic Space] + Water [Periplasmic Space] + 2 Hydrogen Ion [Periplasmic Space] + menaquinone-8 [Inner Membrane]; enzyme in Inner Membrane